Pathway figure: Molecular and biochemical regulation of skeletal muscle metabolism
Paper: Molecular and biochemical regulation of skeletal muscle metabolism. Morgan D Zumbaugh, et al. J Anim Sci. 2022 Aug;100(8):skac035. PMC9339271, F4

Caption: O-GlcNAc signaling pathway. Step 1: the hexosamine biosynthetic pathway incorporates metabolites from protein, carbohydrate, lipid, energy, and nucleotide metabolism to synthesize UDP-GlcNAc, which fluctuates with cellular nutrient status. Step 2: OGT transfers UDP-GlcNAc to any of its thousands of target proteins and OGA removes the O-GlcNAc moiety, known as O-GlcNAcylation, to modulate protein function. O-GlcNAcylation occurs in a similar manner to phosphorylation and may be as widespread, but O-GlcNAcylation patterns correlate to cellular nutrient status and is only mediated through the enzymes OGT and OGA. In skeletal muscle, glycolytic muscle has a greater abundance of O-GlcNAcylated proteins. In fact, several glycolytic enzymes and mitochondrial proteins are targets of OGT, and as such O-GlcNAcylation can modulate skeletal muscle metabolism in response to changing dietary conditions. Created with BioRender.com.
